EC 3.5.2.6: beta-lactamase (BRENDA) (part 12 of 44)
Reaction: A beta-lactam + H2O = a substituted beta-amino acid

Substrates and products (continued):
- nitrocefin + H2O -> (2R)-2-{(R)-carboxy[2-(thiophen-2-yl)acetamido]methyl}-5-[(E)-2-(2,4-dinitrophenyl)ethenyl]-3,6-dihydro-2H-1,3-thiazine-4-carboxylic acid; further papers [Sanschagrin 2005, Yamaguchi 2005, Docquier 2003, Perilli 2006, Marchiaro 2007, Hugonnet 2007, Kurosaki 2006, Zhao 2008, Michaux 2008, Ishii 2007, Rodriguez 2007, Yan 2006, Beceiro 2007, Nauton 2008, Koh 2008, Samuelsen 2008b, Perilli 2008, Nagano 2009, Bebrone 2008, Hu 2009a, Perumal 2008, Hu 2008c, Perez-Llarena 2008]
- nitrocefin + H2O -> (2R)-2-{(R)-carboxy[2-(thiophen-2-yl)acetamido]methyl}-5-[(E)-2-(2,4-dinitrophenyl)ethenyl]-3,6-dihydro-2H-1,3-thiazine-4-carboxylic acid (plasmid-encoded, pBC1e, beta-lactamase ACT-1); Escherichia coli [Bauvois 2005]
- nitrocefin + H2O -> (2R)-2-{(R)-carboxy[2-(thiophen-2-yl)acetamido]methyl}-5-[(E)-2-(2,4-dinitrophenyl)ethenyl]-3,6-dihydro-2H-1,3-thiazine-4-carboxylic acid (plasmid-encoded, pBC2e, beta-lactamase MIR-1); Escherichia coli [Bauvois 2005]
- nitrocefin + H2O -> (2R)-2-{(R)-carboxy[2-(thiophen-2-yl)acetamido]methyl}-5-[(E)-2-(2,4-dinitrophenyl)ethenyl]-3,6-dihydro-2H-1,3-thiazine-4-carboxylic acid (plasmid-encoded, pBC3e, beta-lactamase CMY-1); Escherichia coli [Bauvois 2005]
- nitrocefin + H2O -> (2R)-2-{(R)-carboxy[2-(thiophen-2-yl)acetamido]methyl}-5-[(E)-2-(2,4-dinitrophenyl)ethenyl]-3,6-dihydro-2H-1,3-thiazine-4-carboxylic acid (plasmid-encoded, pBC4e, beta-lactamase CMY-2); Escherichia coli [Bauvois 2005]
- nitrocefin + H2O -> ? (nitrocefin shows autohydrolysis at pH 7.5-9.0 in Tris buffer, while not in HEPES buffer with the same pH); Aliivibrio salmonicida [Kristiansen 2015]
- nitrocefin + H2O => (2R)-2-{(R)-carboxy[2-(thiophen-2-yl)acetamido]methyl}-5-[(E)-2-(2,4-dinitrophenyl)ethenyl]-3,6-dihydro-2H-1,3-thiazine-4-carboxylic acid; Bacteroides fragilis [Wang 1998]
- oxacillin + H2O -> (2R,4S)-2-((R)-carboxy[(5-methyl-3-phenyl-1,2-oxazole-4-carbonyl)amino]methyl)-5,5-dimethyl-1,3-thiazolidine-4-carboxylic acid; Mycolicibacterium smegmatis [Bansal 2017]
- oxacillin + H2O -> (2R,4S)-2-[(R)-carboxy[[(5-methyl-3-phenyl-1,2-oxazol-4-yl)carbonyl]amino]methyl]-5,5-dimethyl-1,3-thiazolidine-4-carboxylic acid; Pseudomonas aeruginosa, Acinetobacter sp., plasmid RGN238, plasmid pGEM-T-easy, Klebsiella pneumoniae, Acinetobacter bereziniae [Drawz 2010, Baurin 2009, Docquier 2009, Bonnin 2012]
- oxacillin + H2O -> (2R,4S)-2-{(R)-carboxy[(5-methyl-3-phenyl-1,2-oxazole-4-carbonyl)amino]methyl}-5,5-dimethyl-1,3-thiazolidine-4-carboxylic acid; Citrobacter koseri, Bacillus cereus, Bacillus sp. (in: Bacteria), Pseudomonas aeruginosa, Streptomyces sp., Streptomyces sp. E750-3, Streptomyces albus, Staphylococcus aureus, Bacillus cereus 569/H/9, Staphylococcus aureus PC1, Serratia fonticola, Shewanella algae, Burkholderia pseudomallei, Acinetobacter baumannii, Fusobacterium nucleatum, Morganella morganii subsp. morganii, Aliivibrio fischeri, Photobacterium phosphoreum, Brachyspira pilosicoli, Brachyspira pilosicoli BM4442, Serratia marcescens, Psychrobacter immobilis, Pseudomonas fluorescens, Enterobacter cloacae [Philippon 1980, Klemes 1979, Sunaga 1979, Matthew 1978, Ogawara 1978, Johnson 1975, Furth 1975, Guo 1999, Peduzzi 1997, Heritier 2004, Girlich 2004, Keith 2005, Heritier 2005, Voha 2006, Power 2006, Weng 2004, Lin 2005, Brown 2005, Meziane-Cherif 2008, Michaux 2008]
- oxacillin + H2O -> (2R,4S)-2-{(R)-carboxy[(5-methyl-3-phenyl-1,2-oxazole-4-carbonyl)amino]methyl}-5,5-dimethyl-1,3-thiazolidine-4-carboxylic acid (plasmid-encoded, pBC1e, beta-lactamase ACT-1); Escherichia coli [Bauvois 2005]
- oxacillin + H2O -> (2R,4S)-2-{(R)-carboxy[(5-methyl-3-phenyl-1,2-oxazole-4-carbonyl)amino]methyl}-5,5-dimethyl-1,3-thiazolidine-4-carboxylic acid (plasmid-encoded, pBC2e, beta-lactamase MIR-1); Escherichia coli [Bauvois 2005]
- oxacillin + H2O -> (2R,4S)-2-{(R)-carboxy[(5-methyl-3-phenyl-1,2-oxazole-4-carbonyl)amino]methyl}-5,5-dimethyl-1,3-thiazolidine-4-carboxylic acid (plasmid-encoded, pBC3e, beta-lactamase CMY-1); Escherichia coli [Bauvois 2005]
- oxacillin + H2O -> (2R,4S)-2-{(R)-carboxy[(5-methyl-3-phenyl-1,2-oxazole-4-carbonyl)amino]methyl}-5,5-dimethyl-1,3-thiazolidine-4-carboxylic acid (plasmid-encoded, pBC4e, beta-lactamase CMY-2); Escherichia coli [Bauvois 2005]
- oxacillin + H2O -> (2R,4S)-2-{(R)-carboxy[(5-methyl-3-phenyl-1,2-oxazole-4-carbonyl)amino]methyl}-5,5-dimethyl-1,3-thiazolidine-4-carboxylic acid (specific for); Escherichia coli [Sun 2003]
- panipenem + H2O -> (5R)-5-[(1S,2R)-1-carboxy-2-hydroxypropyl]-3-[[(3S)-1-ethanimidoylpyrrolidin-3-yl]sulfanyl]-4,5-dihydro-1H-pyrrole-2-carboxylic acid; Klebsiella pneumoniae, Pseudomonas otitidis [Docquier 2009, Borgianni 2015]
- penicillin + H2O -> ?; Pseudomonas aeruginosa, Enterobacter cloacae [Castanheira 2004, Gacar 2005]
- penicillin G + H2O -> (2R,4S)-2-[(R)-carboxy[(phenylacetyl)amino]methyl]-5,5-dimethyl-1,3-thiazolidine-4-carboxylic acid; Pseudomonas aeruginosa, Citrobacter freundii, Bacillus sp. (in: Bacteria), Enterobacter cloacae, Enterobacter cloacae P99, Escherichia coli, Elizabethkingia meningoseptica, Stenotrophomonas maltophilia, Bacteroides fragilis, Staphylococcus aureus, Providencia stuartii, Burkholderia pseudomallei, Mycobacterium tuberculosis, Klebsiella pneumoniae, Pectobacterium carotovorum, Bacillus cereus, Aeromonas enteropelogenes, Pseudomonas luteola, plasmid pBG66, Bacillus anthracis, Bacillus licheniformis [Murata 1981, Tajima 1980, Sunaga 1979, Ross 1975, Ogawara 1972, Vakulenko 1999, Rossolini 1998, Crowder 1998, Toney 1997, Zygmunt 1992, Lim 2001, Garrity 2004, Caporale 2004, Keith 2005, Hugonnet 2007, Juan 2008, Mendonca 2008, Stoczko 2008, Sekiguchi 2008, Hu 2009a, Wang 2008, Chen 2009, Llarrull 2008, Fenollar-Ferrer 2008, De Luca 2010]
- penicillin G + H2O -> (2R,4S)-2-[(R)-carboxy[(phenylacetyl)amino]methyl]-5,5-dimethyl-1,3-thiazolidine-4-carboxylic acid; further papers [Doublet 2010, Brown 2009, Schlesinger 2011, Wong 2011, Mathieu 2010]
- penicillin G + H2O -> (2R,4S)-2-[(R)-carboxy[(phenylacetyl)amino]methyl]-5,5-dimethyl-1,3-thiazolidine-4-carboxylic acid (efficient hydrolysis); Klebsiella pneumoniae, Klebsiella pneumoniae 2873 [Kontou 2007]
- penicillin N + H2O -> N6-{(R)-carboxy[(2R,4S)-4-carboxy-5,5-dimethyl-1,3-thiazolidin-2-yl]methyl}-6-oxo-D-lysine; Pseudomonas aeruginosa [Furth 1975]
- penicillin V + H2O -> (2R,4S)-2-[(R)-carboxy(2-phenoxyacetamido)methyl]-5,5-dimethyl-1,3-thiazolidine-4-carboxylic acid; Mycobacterium tuberculosis [Hugonnet 2007]
- phenoxyethylpenicillin + H2O -> (2R,4S)-2-[(R)-carboxy(3-phenoxypropanamido)methyl]-5,5-dimethyl-1,3-thiazolidine-4-carboxylic acid; Pseudomonas aeruginosa [Furth 1975]
- phenoxymethylpenicillin + H2O -> (2R,4S)-2-[(R)-carboxy(2-phenoxyacetamido)methyl]-5,5-dimethyl-1,3-thiazolidine-4-carboxylic acid; Citrobacter koseri, Bacillus cereus, Escherichia coli, Staphylococcus aureus, Pseudomonas aeruginosa, Bacillus cereus 569/H/9, Psychrobacter immobilis, Bacillus licheniformis [Philippon 1980, Klemes 1979, Richmond 1975a, Richmond 1975b, Furth 1975, Davies 1974, Feller 1997, Bhopale 1993, Ellerby 1990]
- phenoxypenicillin + H2O -> (2R,4S)-2-{(R)-carboxy[(phenoxycarbonyl)amino]methyl}-5,5-dimethyl-1,3-thiazolidine-4-carboxylic acid (beta-lactamase A); Cupriavidus necator [Sebo 1987]
- phenoxypropylpenicillin + H2O -> (2R,4S)-2-[carboxy(4-phenoxybutanamido)methyl]-5,5-dimethyl-1,3-thiazolidine-4-carboxylic acid; Pseudomonas aeruginosa [Furth 1975]
- piperacillin + H2O -> (2R,4S)-2-[(R)-carboxy([(2R)-2-[(4-ethyl-2,3-dioxopiperazine-1-carbonyl)amino]-2-phenylacetyl]amino)methyl]-5,5-dimethyl-1,3-thiazolidine-4-carboxylic acid; Pseudomonas otitidis, Mycolicibacterium smegmatis [Borgianni 2015, Bansal 2017]
- piperacillin + H2O -> (2R,4S)-2-[(R)-carboxy[[(2R)-2-[[(4-ethyl-2,3-dioxopiperazin-1-yl)carbonyl]amino]-2-phenylacetyl]amino]methyl]-5,5-dimethyl-1,3-thiazolidine-4-carboxylic acid; Escherichia coli, Stenotrophomonas maltophilia, Serratia fonticola, Bacteroides fragilis, Escherichia coli PEY, Moraxella catarrhalis, Shewanella algae, Pseudomonas aeruginosa, Janthinobacterium lividum, Burkholderia pseudomallei, Acinetobacter baumannii, Enterobacter cloacae, Mycolicibacterium fortuitum, Morganella morganii subsp. morganii, Aliivibrio fischeri, Photobacterium phosphoreum, Citrobacter koseri, Chryseobacterium indologenes, Alkalihalobacillus clausii, Brachyspira pilosicoli, Achromobacter xylosoxidans, Mycobacterium tuberculosis, Klebsiella pneumoniae, Kluyvera ascorbata, Pseudomonas putida, Pectobacterium carotovorum, Klebsiella aerogenes, Burkholderia cenocepacia, Aeromonas enteropelogenes, plasmid pBC, Pseudomonas luteola, synthetic construct, Achromobacter sp. sallbros1, Acinetobacter bereziniae [Vakulenko 1999, Crowder 1998, Peduzzi 1997, Toney 1997, Brun 1994, Eliasson 1992, Heritier 2004, Girlich 2004, Castanheira 2004, Docquier 2004, Keith 2005, Poirel 2005a, Heritier 2005, Gacar 2005, Sauvage 2006, Power 2006, Weng 2004, Lin 2005, Petrella 2006, Perilli 2006, Girlich 2007, Fonseca 2007, Meziane-Cherif 2008, Doi 2008, Hugonnet 2007]
- piperacillin + H2O -> (2R,4S)-2-[(R)-carboxy[[(2R)-2-[[(4-ethyl-2,3-dioxopiperazin-1-yl)carbonyl]amino]-2-phenylacetyl]amino]methyl]-5,5-dimethyl-1,3-thiazolidine-4-carboxylic acid; further papers [Bae 2007, Ishii 2007, Rodriguez 2007, Juan 2008, Koh 2008, Mendonca 2008, Stoczko 2008, Samuelsen 2008b, Perilli 2008, Poirel 2009, De Luca 2010, Papp-Wallace 2010, Doublet 2010, Drawz 2009, Lassaux 2011, Santella 2011, Lee 2011, El Salabi 2012, Bonnin 2012]
- piperacillin + H2O -> (2R,4S)-2-[(R)-carboxy[[(2R)-2-[[(4-ethyl-2,3-dioxopiperazin-1-yl)carbonyl]amino]-2-phenylacetyl]amino]methyl]-5,5-dimethyl-1,3-thiazolidine-4-carboxylic acid (160% of the activity with amoxicillin); Shewanella livingstonensis [Poirel 2005b]
- sanfetrinem + H2O -> (1R,4S,7aS)-1-[(1S,2R)-1-carboxy-2-hydroxypropyl]-4-methoxy-2,4,5,6,7,7a-hexahydro-1H-isoindole-3-carboxylic acid; Enterobacter cloacae, Enterobacter cloacae P99 [Fenollar-Ferrer 2008]
- sulbactam + H2O -> (2R,4S)-2-(carboxymethyl)-5,5-dimethyl-1,1-dioxo-1lambda~6~,3-thiazolidine-4-carboxylic acid; Escherichia coli, Chryseobacterium indologenes, Klebsiella pneumoniae, Klebsiella pneumoniae NP6 [Alba 2005, Perilli 2006, Ishii 2007, Khan 2014]
- tazobactam + H2O -> (2R,4S,5S)-2-(carboxymethyl)-5-methyl-1,1-dioxo-5-[(1H-1,2,3-triazol-1-yl)methyl]-1lambda6,3-thiazolidine-4-carboxylic acid; Pseudomonas putida [Koh 2008]
- tazobactam + H2O -> (2R,4S,5S)-2-(carboxymethyl)-5-methyl-1,1-dioxo-5-[(1H-1,2,3-triazol-1-yl)methyl]-1lambda6,3-thiazolidine-4-carboxylic acid (mutant enzyme S130G, hydrolysis of the inhibitor molecule acylated by the mutant enzyme); Klebsiella pneumoniae [Pagan-Rodriguez 2004]
- tazobactam + H2O -> (2R,4S,5S)-2-(carboxymethyl)-5-methyl-1,1-dioxo-5-[(1H-1,2,3-triazol-1-yl)methyl]-1lambda~6~,3-thiazolidine-4-carboxylic acid; Klebsiella pneumoniae [Khan 2014]

References:
[Sebo 1987] Sebo, P.; Stastna, J. Identification of an inducible penicillinase of the lithoautotrophic hydrogen-oxidizing bacterium Alcaligenes eutrophus (1987), Folia Microbiol. (Praha), 32, 376-381.
[Murata 1981] Murata, T.; Minami, S.; Yasuda, K.; Iyobe, S.; Inoue, M.; Mitsuhashi, S. Purification and properties of cephalosporinase from Pseudomonas aeruginosa (1981), J. Antibiot., 9, 1164-1170.
[Tajima 1980] Tajima, M.; Takenouchi, Y.; Sugawara, S.; Inoue, M.; Mitsuhashi, S. Purification and properties of chromosomally mediated beta-lactamase from Citrobacter freundii GN7391 (1980), J. Gen. Microbiol., 121, 449-456.
[Philippon 1980] Philippon, A.; Paul, G.; Barthelemy, M.; Labia, R.; Nevot, P. Properties of the beta-lactamase (penicillase) produced by Levinea malonatica (1980), FEMS Microbiol. Lett., 8, 191-194.
[Klemes 1979] Klemes, Y.; Citri, N. Preparation and properties of an immobilized derivative of penicillinase (1979), Biotechnol. Bioeng., 21, 897-905.
[Sunaga 1979] Sunaga, T.; Akiba, T.; Horikoshi, K. Separation and properties of penicillinase of an alkalophilic Bacillus (1979), Agric. Biol. Chem., 43, 477-480.
[Matthew 1978] Matthew, M. Properies of the beta-lactamase specified by the Pseudomonas plasmid R151 (1978), FEMS Microbiol. Lett., 4, 241-244.
[Ogawara 1978] Ogawara, H.; Minagawa, T.; Nishizaki, H. Property of the beta-lactamase from Streptomyces E750-3 (1978), J. Antibiot., 9, 923-925.
[Johnson 1975] Johnson, K.; Duez, C.; Frere, J.M.; Ghuysen, J.M. beta-Lactamases (Actinomycetes species) (1975), Methods Enzymol., 43, 687-698.
[Ross 1975] Ross, G.W. beta-Lactamase (Enterobacter species) (1975), Methods Enzymol., 43, 678-687.
[Richmond 1975a] Richmond, M.H. beta-Lactamase (Escherichia coli) R+TEM (1975), Methods Enzymol., 43, 672-677.
[Richmond 1975b] Richmond, M.H. beta-Lactamase (Staphylococcus aureus) (1975), Methods Enzymol., 43, 664-672.
[Furth 1975] Furth, A.J. Purification and properties of a constitutive beta-lactamase from Pseudomonas aeruginosa strain Dalgleish (1975), Biochim. Biophys. Acta, 377, 431-443.
[Davies 1974] Davies, R.B.; Abrahym, E.P. Separation, purification and properties of beta-lactamase I and beta-lactamase II from Bacillus cereus 569/H/9 (1974), Biochem. J., 143, 115-127.
[Ogawara 1972] Ogawara, H.; Maeda, K.; Umezawa, H. A beta-lactamase of Escherichia coli (1972), Biochim. Biophys. Acta, 289, 203-211.
[Vakulenko 1999] Vakulenko, S.B.; Taibi-Tronche, P.; Toth, M.; Massova, I.; Lerner, S.A.; Mobashery, S. Effects on substrate profile by mutational substitutions at position 164 and 179 of the class A TEMpUC19beta-lactamase from Escherichia coli (1999), J. Biol. Chem., 274, 23052-23060.
[Guo 1999] Guo, F.; Huynh, J.; Dmitrienko, G.I.; Viswanatha, T.; Clarke, A.J. The role of the non-conserved residue at position 104 of class A beta-lactamases in susceptibility to mechanism-based inhibitors (1999), Biochim. Biophys. Acta, 1431, 132-147.
[Rossolini 1998] Rossolini, G.M.; Franceschini, N.; Riccio, M.L.; Mercuri, P.S.; Perilli, M.; Galleni, M.; Frere, J.M.; Amicosante,G. Characterisation and sequence of the Chryseobacterium (flavobacterium) meningosepticum carbapenemase: a new molecular class B beta-lactamase showing a broad substrate profile (1998), Biochem. J., 332, 145-152.
[Crowder 1998] Crowder, M.W.; Walsh, T.R.; Banovic, L.; Pettit, M.; Spencer, J. Overexpression, purification, and characterization of the cloned metallo-beta-lactamase L1 from Stenotrophomonas maltophilia (1998), Antimicrob. Agents Chemother., 42, 921-926.
[Wang 1998] Wang, Z.; Benkovic, S. Purification, characterization, and kinetic studies of a soluble Bacteroides fragilis metallo-beta-lactamase that provides multiple antibiotic resistance (1998), J. Biol. Chem., 273, 22402-22408.
[Peduzzi 1997] Peduzzi, J.; Farzaneh, S.; Reynaud, A.; Barthelemy, M.; Labia, R. Characterization and amino acid sequence analysis of a new oxyimino cephalosporin-hydrolysing class A beta-lactamase from Serratia fonticolc CUV (1997), Biochim. Biophys. Acta, 1341, 58-70.
[Toney 1997] Toney, J.H.; Wu, J.K.; Overbye, K.M.; Thompson, C.M.; Pompliano, D.L. High-yield expression, purification, and characterization of active, soluble Bacteroides fragilis metallo-beta-lactamase, CcrA (1997), Protein Expr. Purif., 9, 355-362.
[Feller 1997] Feller, G.; Zekhnini, Z.; Lamotte-Brasseur, J.; Gerday, C. Enzymes from cold-adapted microorganisms: the class C beta-lactamase from antarctic psychrophile Psychrobacter immobilis A5 (1997), Eur. J. Biochem., 244, 186-191.
[Brun 1994] Brun, T.; Peduzzi, J.; Canica, M.M.; Gerard, P.; Nevot, P.; Barthelemy, M.; Labia, R. Characterization and amino acid sequence of IRT-4, a novel TEM-type enzyme with a decreased susceptibility to beta-lactamase inhibitors (1994), FEMS Microbiol. Lett., 120, 111-118.
[Bhopale 1993] Bhopale, G.M.; Naik, S.R. Penicillinase as a potenitial enzyme marker for enzyme linked immunosorbent assay and its application in immunodiagnostics (1993), Hindustan Antibiot. Bull., 35, 157-172.
[Eliasson 1992] Eliasson, I.; Kamme, C.; Vang, M.; Waley, S.G. Characterization of cell-bound papain-soluble beta-lactamases in BRO-1 and BRO-2 producing strains of Moraxella (Branhamella) catarrhalis and Moraxella nonliquefaciens (1992), Eur. J. Clin. Microbiol. Infect. Dis., 11, 313-321.
[Zygmunt 1992] Zygmunt, D.J.; Stratton, C.W.; Kernodle, D.S. Characterization of four beta-lactamases produced by Straphylococcus aureus (1992), Antimicrob. Agents Chemother., 36, 440-445.
[Ellerby 1990] Ellerby, L.M.; Escobar, W.A.; Fink, A.L.; Mitchinson, C.; Wells, J.A. The role of lysine-234 in beta-lactamase catalysis probed by site directed mutagenesis (1990), Biochemistry, 29, 5797-5806.
[Lim 2001] Lim, D.; Sanschagrin, F.; Passmore, L.; De Castro, L.; Levesque, R.C.; Strynadka, N.C. Insights into the molecular basis for the carbenicillinase activity of PSE-4 beta-lactamase from crystallographic and kinetic studies (2001), Biochemistry, 40, 395-402.
[Pagan-Rodriguez 2004] Pagan-Rodriguez, D.; Zhou, X.; Simmons, R.; Bethel, C.R.; Hujer, A.M.; Helfand, M.S.; Jin, Z.; Guo, B.; Anderson, V.E.; Ng, L.M.; Bonomo, R.A. Tazobactam inactivation of SHV-1 and the inhibitor-resistant Ser130 -->Gly SHV-1 beta-lactamase: insights into the mechanism of inhibition (2004), J. Biol. Chem., 279, 19494-19501.
[Garrity 2004] Garrity, J.D.; Carenbauer, A.L.; Herron, L.R.; Crowder, M.W. Metal binding Asp-120 in metallo-beta-lactamase L1 from Stenotrophomonas maltophilia plays a crucial role in catalysis (2004), J. Biol. Chem., 279, 920-927.
[Sun 2003] Sun, T.; Nukaga, M.; Mayama, K.; Braswell, E.H.; Knox, J.R. Comparison of beta-lactamases of classes A and D: 1.5-A crystallographic structure of the class D OXA-1 oxacillinase (2003), Protein Sci., 12, 82-91.
[Heritier 2004] Heritier, C.; Poirel, L.; Nordmann, P. Genetic and biochemical characterization of a chromosome-encoded carbapenem-hydrolyzing ambler class D beta-lactamase from Shewanella algae (2004), Antimicrob. Agents Chemother., 48, 1670-1675.
[Girlich 2004] Girlich, D.; Naas, T.; Nordmann, P. Biochemical characterization of the naturally occurring oxacillinase OXA-50 of Pseudomonas aeruginosa (2004), Antimicrob. Agents Chemother., 48, 2043-2048.
[Caporale 2004] Caporale, B.; Franceschini, N.; Perilli, M.; Segatore, B.; Rossolini, G.M.; Amicosante, G. Biochemical characterization of laboratory mutants of extended-spectrum beta-lactamase TEM-60 (2004), Antimicrob. Agents Chemother., 48, 3579-3582.
[Castanheira 2004] Castanheira, M.; Toleman, M.A.; Jones, R.N.; Schmidt, F.J.; Walsh, T.R. Molecular characterization of a beta-lactamase gene, blaGIM-1, encoding a new subclass of metallo-beta-lactamase (2004), Antimicrob. Agents Chemother., 48, 4654-4661.
[Docquier 2004] Docquier, J.D.; Lopizzo, T.; Liberatori, S.; Prenna, M.; Thaller, M.C.; Frere, J.M.; Rossolini, G.M. Biochemical characterization of the THIN-B metallo-beta-lactamase of Janthinobacterium lividum (2004), Antimicrob. Agents Chemother., 48, 4778-4783.
[Keith 2005] Keith, K.E.; Oyston, P.C.; Crossett, B.; Fairweather, N.F.; Titball, R.W.; Walsh, T.R.; Brown, K.A. Functional characterization of OXA-57, a class D beta-lactamase from Burkholderia pseudomallei (2005), Antimicrob. Agents Chemother., 49, 1639-1641.
[Poirel 2005a] Poirel, L.; Brinas, L.; Verlinde, A.; Ide, L.; Nordmann, P. BEL-1, a novel clavulanic acid-inhibited extended-spectrum beta-lactamase, and the class 1 integron In120 in Pseudomonas aeruginosa (2005), Antimicrob. Agents Chemother., 49, 3743-3748.
[Heritier 2005] Heritier, C.; Poirel, L.; Fournier, P.E.; Claverie, J.M.; Raoult, D.; Nordmann, P. Characterization of the naturally occurring oxacillinase of Acinetobacter baumannii (2005), Antimicrob. Agents Chemother., 49, 4174-4179.
[Bauvois 2005] Bauvois, C.; Ibuka, A.S.; Celso, A.; Alba, J.; Ishii, Y.; Frere, J.M.; Galleni, M. Kinetic properties of four plasmid-mediated AmpC beta-lactamases (2005), Antimicrob. Agents Chemother., 49, 4240-4246.
[Gacar 2005] Gacar, G.G.; Midilli, K.; Kolayli, F.; Ergen, K.; Gundes, S.; Hosoglu, S.; Karadenizli, A.; Vahaboglu, H. Genetic and enzymatic properties of metallo-beta-lactamase VIM-5 from a clinical isolate of Enterobacter cloacae (2005), Antimicrob. Agents Chemother., 49, 4400-4403.
[Alba 2005] Alba, J.; Ishii, Y.; Thomson, K.; Moland, E.S.; Yamaguchi, K. Kinetics study of KPC-3, a plasmid-encoded class A carbapenem-hydrolyzing beta-lactamase (2005), Antimicrob. Agents Chemother., 49, 4760-4762.
[Sauvage 2006] Sauvage, E.; Fonze, E.; Quinting, B.; Galleni, M.; Frere, J.M.; Charlier, P. Crystal structure of the Mycobacterium fortuitum class A beta-lactamase: structural basis for broad substrate specificity (2006), Antimicrob. Agents Chemother., 50, 2516-2521.
[Voha 2006] Voha, C.; Docquier, J.D.; Rossolini, G.M.; Fosse, T. Genetic and biochemical characterization of FUS-1 (OXA-85), a narrow-spectrum class D beta-lactamase from Fusobacterium nucleatum subsp. polymorphum (2006), Antimicrob. Agents Chemother., 50, 2673-2679.
[Power 2006] Power, P.; Galleni, M.; Ayala, J.A.; Gutkind, G. Biochemical and molecular characterization of three new variants of AmpC beta-lactamases from Morganella morganii (2006), Antimicrob. Agents Chemother., 50, 962-967.
[Weng 2004] Weng, S.F.; Chao, Y.F.; Lin, J.W. Identification and characteristic analysis of the ampC gene encoding beta-lactamase from Vibrio fischeri (2004), Biochem. Biophys. Res. Commun., 314, 838-843.
[Lin 2005] Lin, J.W.; Weng, S.F.; Chao, Y.F.; Chung, Y.T. Characteristic analysis of the ampC gene encoding beta-lactamase from Photobacterium phosphoreum (2005), Biochem. Biophys. Res. Commun., 326, 539-547.
[Brown 2005] Brown, S.; Young, H.K.; Amyes, S.G. Characterisation of OXA-51, a novel class D carbapenemase found in genetically unrelated clinical strains of Acinetobacter baumannii from Argentina (2005), Clin. Microbiol. Infect., 11, 15-23.
[Petrella 2006] Petrella, S.; Renard, M.; Ziental-Gelus, N.; Clermont, D.; Jarlier, V.; Sougakoff, W. Characterization of the chromosomal class A beta-lactamase CKO from Citrobacter koseri (2006), FEMS Microbiol. Lett., 254, 285-292.
[Sanschagrin 2005] Sanschagrin, F.; Levesque, R.C. A specific peptide inhibitor of the class B metallo-beta-lactamase L-1 from Stenotrophomonas maltophilia identified using phage display (2005), J. Antimicrob. Chemother., 55, 252-255.
[Poirel 2005b] Poirel, L.; Heritier, C.; Nordmann, P. Genetic and biochemical characterization of the chromosome-encoded class B beta-lactamases from Shewanella livingstonensis (SLB-1) and Shewanella frigidimarina (SFB-1) (2005), J. Antimicrob. Chemother., 55, 680-685.
[Yamaguchi 2005] Yamaguchi, Y.; Kuroki, T.; Yasuzawa, H.; Higashi, T.; Jin, W.; Kawanami, A.; Yamagata, Y.; Arakawa, Y.; Goto, M.; Kurosaki, H. Probing the role of Asp-120(81) of metallo-beta-lactamase (IMP-1) by site-directed mutagenesis, kinetic studies, and X-ray crystallography (2005), J. Biol. Chem., 280, 20824-20832.
[Docquier 2003] Docquier, J.D.; Riccio, M.L.; Mugnaioli, C.; Luzzaro, F.; Endimiani, A.; Toniolo, A.; Amicosante, G.; Rossolini, G.M. IMP-12, a new plasmid-encoded metallo-beta-lactamase from a Pseudomonas putida clinical isolate. (2003), Antimicrob. Agents Chemother., 47, 1522-1528.
[Perilli 2006] Perilli, M.; Caporale, B.; Celenza, G.; Pellegrini, C.; Docquier, J.D.; Mezzatesta, M.; Rossolini, G.M.; Stefani, S.; Amicosante, G. Identification and characterization of a new metallo-beta-lactamase, IND-5, from a clinical isolate of Chryseobacterium indologenes (2006), Antimicrob. Agents Chemother., 51, 2988-2990.
[Girlich 2007] Girlich, D. ; Leclercq, R. ; Naas, T.; Nordmanni, P. Molecular and biochemical characterization of the chromosome-encoded class A beta-lactamase BCL-1 from Bacillus clausii (2007), Antimicrob. Agents Chemother., 51, 4009-4014.
[Fonseca 2007] Fonseca, F.; Sarmento, A.C.; Henriques, I.; Samyn, B.; van Beeumen, J.; Domingues,P.; Domingues, M.R.; Saavedra, M.J.; and Correia, A. Biochemical characterization of SFC-1, a class A carbapenem-hydrolyzing beta-lactamase (2007), Antimicrob. Agents Chemother., 51, 4512-4514.
[Meziane-Cherif 2008] Meziane-Cherif, D.; Lambert, T.; Dupechez, M.; Courvalin, P.; Galimand, M. Genetic and biochemical characterization of OXA-63, a new class D beta lactamase from Brachyspira pilosicoli BM4442 (2008), Antimicrob. Agents Chemother., 52, 1264-1268.
[Doi 2008] Doi, Y.; Poirel, L.; Paterson, D.L.; Nordmann, P. Characterization of a naturally occurring class D beta-lactamase from Achromobacter xylosoxidans (2008), Antimicrob. Agents Chemother., 52, 1952-1956.
[Marchiaro 2007] Marchiaro, P.; Tomatis, P.E.; Mussi, M.A.; Pasteran, F.; Viale, A.M; Limansky, A.S.; Vila, A.J. Biochemical characterization of metallo-beta-lactamase VIM-11 from a Pseudomonas aeruginosa clinical strain (2007), Antimicrob. Agents Chemother., 52, 2250-2252.
[Hugonnet 2007] Hugonnet, J.E.; Blanchard, J.S. Irreversible inhibition of the Mycobacterium tuberculosis beta-lactamase by clavulanate (2007), Biochemistry, 46, 11998-12004.
[Kontou 2007] Kontou, M.; Pournaras, S.; Kristo, I.; Ikonomidis, A.; Maniatis, A.N.; Stathopoulos, C. Molecular cloning and biochemical characterization of VIM-12, a novel hybrid VIM-1/VIM-2 metallo-beta-lactamase from a Klebsiella pneumoniae clinical isolate, reveal atypical substrate specificity (2007), Biochemistry, 46, 13170-13178.
[Kurosaki 2006] Kurosaki, H.; Yamaquchi, Y.; Yasuzawa, H.; Jin, W.; Yamagata, Y.; Arakawa, Y. Probing, inhibition, and crystallographic characterization of metallo-beta -lactamase (IMP-1) with fluorescent agents containing dansyl and thiol groups (2006), ChemMedChem, 1, 969-972.
[Zhao 2008] Zhao, W.H.; Hu, Z.Q.; Chen, G.; Ito, R.; Shimamura, T. Hyperproduction of inhibitor-susceptible TEM beta-lactamase is responsible for resistance of Serratia marcescens to beta-lactam-beta-lactamase inhibitor combinations (2008), Chemotherapy, 54, 31-37.
[Bae 2007] Bae, I.K.; Lee, Y-N.; Jeong, S.H.; Hong, S.G.; Lee, J.H.; Lee, S.H.; Kim, H.J.; Youn, H. Genetic and biochemical characterization of GES-5, an extended-spectrum class A beta-lactamase from Klebsiella pneumoniae (2007), Diagn. Microbiol. Infect. Dis., 58, 465-468.
[Michaux 2008] Michaux, C.; Massant, J.; Kerff, F.; Frere, J.M.; Docquier, J.D.; Vandenberghe, I.; Samyn, B.; Pierrard, A.; Feller, G.; Charlier, P.; Van Beeumen, J.; Wouters, J. Crystal structure of a cold-adapted class C beta-lactamase (2008), FEBS J., 275, 1687-1697.
[Ishii 2007] Ishii, Y.; Galleni, M.; Ma, L.; Frere, J.-M.; Yamaguchi, K. Biochemical characterisation of the CTX-M-14 beta-lactamase (2007), Int. J. Antimicrob. Agents, 29, 159-164.
[Rodriguez 2007] Rodriguez, M.M.; Power, P.; Bauvois, C.; Di Conza, J.; Ayala, J.A.; Galleni, M.; Gutkind, G. Characterisation of KLUA-9, a beta-lactamase from extended-spectrum cephalosporin-susceptible Kluyvera ascorbata, and genetic organisation of blaKLUA-9 (2007), Int. J. Antimicrob. Agents, 29, 332-337.
[Yan 2006] Yan, J.J.; Hsueh, P.R.; Lu, J.J.; Chan, F.Y.; Ko, W.C.; Wu, J.J. Characterization of acquired beta-lactamases and their genetic support in multidrug-resistant Pseudomonas aeruginosa isolates in Taiwan: the prevalence of unusual integrons (2006), J. Antimicrob. Chemother., 58, 530-536.
[Beceiro 2007] Beceiro, A.; Perez-Llarena, F.-J.; Perez, A.; Tomas, M.; Fernandez, A.; Mallo, S.; Villanueva, R.; Bou, G. Molecular characterization of the gene encoding a new AmpC beta-lactamase in Acinetobacter baylyi (2007), J. Antimicrob. Chemother., 59, 996-1000.
[Nauton 2008] Nauton, L.; Kahn, R.; Garau, G.; Hernandez, J.F.; Dideberg, O. Structural insights into the design of inhibitors for the L1 metallo-beta-lactamase from Stenotrophomonas maltophilia (2008), J. Mol. Biol., 375, 257-269.
[Juan 2008] Juan, C.; Beceiro, A.; Gutiérrez, O.; Albertí, S.; Garau, M.; Pérez, J.L.; Bou, G.; Oliver, A. Characterization of the new metallo-beta-lactamase VIM-13 and its integron-borne gene from a Pseudomonas aeruginosa clinical isolate in Spain (2008), Antimicrob. Agents Chemother., 52, 3589-3596.
[Koh 2008] Koh, T.H.; Yamaguchi, K.; Ishii, Y. Characterisation of the metallo-beta-lactamase VIM-6 and its genetic support (2008), Int. J. Antimicrob. Agents, 32, 446-449.
[Mendonca 2008] Mendonca, N.; Manageiro, V.; Bonnet, R.; Canica, M. Biochemical characterization of SHV-55, an extended-spectrum class a beta -lactamase from Klebsiella pneumoniae (2008), Antimicrob. Agents Chemother., 52, 1897-1898.
[Stoczko 2008] Stoczko, M.; Frere, J.; Rossolini, G.M.; Docquier, J. Functional diversity among metallo-beta -lactamases: characterization of the CAR-1 enzyme of Erwinia carotovora (2008), Antimicrob. Agents Chemother., 52, 2473-2479.
[Samuelsen 2008b] Samuelsen, O.; Castanheira, M.; Walsh, T.R.; Spencer, J. Kinetic characterization of VIM-7, a divergent member of the VIM metallo-beta -lactamase family (2008), Antimicrob. Agents Chemother., 52, 2905-2908.
[Sekiguchi 2008] Sekiguchi, J.; Morita, K.; Kitao, T.; Watanabe, N.; Okazaki, M.; Miyoshi-Akiyama, T.; Kanamori, M.; Kirikae, T. KHM-1, a novel plasmid-mediated metallo-beta -lactamase from a Citrobacter freundii clinical isolate (2008), Antimicrob. Agents Chemother., 52, 4194-4197.
[Perilli 2008] Perilli, M.; Celenza, G.; De Santis, F.; Pellegrini, C.; Forcella, C.; Rossolini, G.M.; Stefani, S.; Amicosante, G. E240V substitution increases catalytic efficiency toward ceftazidime in a new natural TEM-type extended-spectrum beta -lactamase, TEM-149, from Enterobacter aerogenes and Serratia marcescens clinical isolates (2008), Antimicrob. Agents Chemother., 52, 915-919.
[Nagano 2009] Nagano, Y.; Nagano, N.; Wachino, J.; Ishikawa, K.; Arakawa, Y. Novel chimeric beta -lactamase CTX-M-64, a hybrid of CTX-M-15-like and CTX-M-14 beta -lactamases, found in a Shigella sonnei strain resistant to various oxyimino-cephalosporins, including ceftazidime (2009), Antimicrob. Agents Chemother., 53, 69-74.
[Poirel 2009] Poirel, L.; Rodriguez-Martinez, J.; Plesiat, P.; Nordmann, P. Naturally occurring class A beta -lactamases from the Burkholderia cepacia complex (2009), Antimicrob. Agents Chemother., 53, 876-882.
[Bebrone 2008] Bebrone, C.; Anne, C.; Kerff, F.; Garau, G.; De Vriendt, K.; Lantin, R.; Devreese, B.; Van Beeumen, J.; Dideberg, O.; Frere, J.; Galleni, M. Mutational analysis of the zinc- and substrate-binding sites in the CphA metallo-beta -lactamase from Aeromonas hydrophila (2008), Biochem. J., 414, 151-159.
[Hu 2009a] Hu, Z.; Spadafora, L.J.; Hajdin, C.E.; Bennett, B.; Crowder, M.W. Structure and mechanism of copper- and nickel-substituted analogues of metallo-beta -lactamase L1 (2009), Biochemistry, 48, 2981-2989.
[Perumal 2008] Perumal, S.K.; Adediran, S.A.; Pratt, R.F. beta -Ketophosphonates as beta -lactamase inhibitors: Intramolecular cooperativity between the hydrophobic subsites of a class D beta -lactamase (2008), Bioorg. Med. Chem., 16, 6987-6994.
[Wang 2008] Wang, Q.; Cheng, J.; Chen, Y.; Ye, Y.; Li, J.; Zhang, X. Characterization of a novel AmpC-type plasmid-mediated beta -lactamase from an Escherichia coli strain isolated in China (2008), Curr. Microbiol., 57, 558-563.
[Chen 2009] Chen, Y.; Cheng, J.; Wang, Q.; Ye, Y.; Li, J.; Zhang, X. ACT-3, a novel plasmid-encoded class C beta -lactamase in a Klebsiella pneumoniae isolate from China (2009), Int. J. Antimicrob. Agents, 33, 95-96.
[Hu 2008c] Hu, Z.; Periyannan, G.; Bennett, B.; Crowder, M.W. Role of the Zn1 and Zn2 sites in Metallo-beta -lactamase L1 (2008), J. Am. Chem. Soc., 130, 14207-14216.
[Llarrull 2008] Llarrull, L.I.; Tioni, M.F.; Vila, A.J. Metal Content and Localization during Turnover in B. cereus Metallo-beta -lactamase (2008), J. Am. Chem. Soc., 130, 15842-15851.
[Perez-Llarena 2008] Perez-Llarena, F.J.; Cartelle, M.; Mallo, S.; Beceiro, A.; Perez, A.; Villanueva, R.; Romero, A.; Bonnet, R.; Bou, G. Structure-function studies of arginine at position 276 in CTX-M beta -lactamases (2008), J. Antimicrob. Chemother., 61, 792-797.
[Fenollar-Ferrer 2008] Fenollar-Ferrer, C.; Frau, J.; Donoso, J.; Munoz, F. Evolution of class C beta -lactamases: factors influencing their hydrolysis and recognition mechanisms (2008), Theor. Chem. Acc., 121, 209-218.
[Drawz 2010] Drawz, S.M.; Bethel, C.R.; Doppalapudi, V.R.; Sheri, A.; Pagadala, S.R.; Hujer, A.M.; Skalweit, M.J.; Anderson, V.E.; Chen, S.G.; Buynak, J.D.; Bonomo, R.A. Penicillin sulfone inhibitors of class D beta-lactamases (2010), Antimicrob. Agents Chemother., 54, 1414-1424.
[De Luca 2010] De Luca, F.; Giraud-Morin, C.; Rossolini, G.M.; Docquier, J.D.; Fosse, T. Genetic and biochemical characterization of TRU-1, the endogenous class C beta-lactamase from Aeromonas enteropelogenes (2010), Antimicrob. Agents Chemother., 54, 1547-1554.
[Papp-Wallace 2010] Papp-Wallace, K.M.; Taracila, M.; Hornick, J.M.; Hujer, A.M.; Hujer, K.M.; Distler, A.M.; Endimiani, A.; Bonomo, R.A. Substrate selectivity and a novel role in inhibitor discrimination by residue 237 in the KPC-2 beta-lactamase (2010), Antimicrob. Agents Chemother., 54, 2867-2877.
[Doublet 2010] Doublet, B.; Robin, F.; Casin, I.; Fabre, L.; Le Fleche, A.; Bonnet, R.; Weill, F.X. Molecular and biochemical characterization of the natural chromosome-encoded class A beta-lactamase from Pseudomonas luteola (2010), Antimicrob. Agents Chemother., 54, 45-51.
[Baurin 2009] Baurin, S.; Vercheval, L.; Bouillenne, F.; Falzone, C.; Brans, A.; Jacquamet, L.; Ferrer, J.L.; Sauvage, E.; Dehareng, D.; Frere, J.M.; Charlier, P.; Galleni, M.; Kerff, F. Critical role of tryptophan 154 for the activity and stability of class D beta-lactamases (2009), Biochemistry, 48, 11252-11263.
[Drawz 2009] Drawz, S.M.; Bethel, C.R.; Hujer, K.M.; Hurless, K.N.; Distler, A.M.; Caselli, E.; Prati, F.; Bonomo, R.A. The role of a second-shell residue in modifying substrate and inhibitor interactions in the SHV beta-lactamase: a study of ambler position Asn276 (2009), Biochemistry, 48, 4557-4566.
[Docquier 2009] Docquier, J.D.; Calderone, V.; De Luca, F.; Benvenuti, M.; Giuliani, F.; Bellucci, L.; Tafi, A.; Nordmann, P.; Botta, M.; Rossolini, G.M.; Mangani, S. Crystal structure of the OXA-48 beta-lactamase reveals mechanistic diversity among class D carbapenemases (2009), Chem. Biol., 16, 540-547.
[Brown 2009] Brown, N.G.; Shanker, S.; Prasad, B.V.; Palzkill, T. Structural and biochemical evidence that a TEM-1 beta-lactamase N170G active site mutant acts via substrate-assisted catalysis (2009), J. Biol. Chem., 284, 33703-33712.
[Lassaux 2011] Lassaux, P.; Traore, D.A.; Loisel, E.; Favier, A.; Docquier, J.D.; Sohier, J.S.; Laurent, C.; Bebrone, C.; Frere, J.M.; Ferrer, J.L.; Galleni, M. Biochemical and structural characterization of the subclass B1 metallo-beta-lactamase VIM-4 (2011), Antimicrob. Agents Chemother., 55, 1248-1255.
[Santella 2011] Santella, G.; Docquier, J.D.; Gutkind, G.; Rossolini, G.M.; Radice, M. Purification and biochemical characterization of IMP-13 metallo-beta-lactamase (2011), Antimicrob. Agents Chemother., 55, 399-401.
[Lee 2011] Lee, K.; Yum, J.H.; Yong, D.; Jeong, S.H.; Rossolini, G.M.; Docquier, J.D.; Chong, Y. Biochemical characterization of the TEM-107 extended-spectrum beta-lactamase in a Klebsiella pneumoniae isolate from South Korea (2011), Antimicrob. Agents Chemother., 55, 5930-5932.
[El Salabi 2012] El Salabi, A.; Borra, P.S.; Toleman, M.A.; Samuelsen, O.; Walsh, T.R. Genetic and biochemical characterization of a novel metallo-beta-lactamase, TMB-1, from an Achromobacter xylosoxidans strain isolated in Tripoli, Libya (2012), Antimicrob. Agents Chemother., 56, 2241-2245.
[Bonnin 2012] Bonnin, R.A.; Ocampo-Sosa, A.A.; Poirel, L.; Guet-Revillet, H.; Nordmann, P. Biochemical and genetic characterization of carbapenem-hydrolyzing beta-lactamase OXA-229 from Acinetobacter bereziniae (2012), Antimicrob. Agents Chemother., 56, 3923-3927.
[Schlesinger 2011] Schlesinger, S.R.; Kim, S.G.; Lee, J.S.; Kim, S.K. Purification development and characterization of the zinc-dependent metallo-beta-lactamase from Bacillus anthracis (2011), Biotechnol. Lett., 33, 1417-1422.
[Wong 2011] Wong, W.T.; Chan, K.C.; So, P.K.; Yap, H.K.; Chung, W.H.; Leung, Y.C.; Wong, K.Y.; Zhao, Y. Increased structural flexibility at the active site of a fluorophore-conjugated beta-lactamase distinctively impacts its binding toward diverse cephalosporin antibiotics (2011), J. Biol. Chem., 286, 31771-31780.
[Mathieu 2010] Mathieu, V.; Fastrez, J.; Soumillion, P. Engineering allosteric regulation into the hinge region of a circularly permuted TEM-1 beta-lactamase (2010), Protein Eng. Des. Sel., 23, 699-709.
[Borgianni 2015] Borgianni, L.; De Luca, F.; Thaller, M.C.; Chong, Y.; Rossolini, G.M.; Docquier, J.D. Biochemical characterization of the POM-1 metallo-beta-lactamase from Pseudomonas otitidis (2015), Antimicrob. Agents Chemother., 59, 1755-1758.
[Kristiansen 2015] Kristiansen, A.; Grgic, M.; Altermark, B.; Leiros, I. Properties and distribution of a metallo-beta-lactamase (ALI-1) from the fish pathogen Aliivibrio salmonicida LFI1238 (2015), J. Antimicrob. Chemother., 70, 766-772.
[Khan 2014] Khan, A.; Faheem, M.; Danishuddin, M.; Khan, A.U. Evaluation of inhibitory action of novel non beta-lactam inhibitor against Klebsiella pneumoniae carbapenemase (KPC-2) (2014), PLoS ONE, 9, e108246.
[Bansal 2017] Bansal, A.; Kar, D.; Pandey, S.D.; Matcha, A.; Kumar, N.G.; Nathan, S.; Ghosh, A.S. A tyrosine residue along with a glutamic acid of the omega-like loop governs the beta-lactamase activity of MSMEG_4455 in Mycobacterium smegmatis (2017), Protein J., 36, 220-227 .